MNXR172957: isocitrate dehydrogenase (NADP(+))

Reaction: Enzyme-Ligand-Inhibitor complex (MNXM1100142) = IDH1 (MNXM1100238) + NADPH (MNXM738702) + 2-(N-[2-(Benzimidazol-1-yl)acetyl]-3-fluoroanilino)-N-cyclohexyl-2-(2-methylphenyl)acetamide (MNXM819793)
Not balanced or not checked.
EC numbers: 1.1.1.42 (isocitrate dehydrogenase (NADP(+)))

The same reaction in each source database:
- SABIO-RK 15189: NADPH + IDH1 + 2-(N-[2-(Benzimidazol-1-yl)acetyl]-3-fluoroanilino)-N-cyclohexyl-2-(2-methylphenyl)acetamide = Enzyme-Ligand-Inhibitor complex
